Organism: Streptococcus mutans UA159
Source: RegPrecise 3
Regulator type: Transcription factor
Regulation mode: repressor
Size: 2 genes in 2 operons
Method: comparative genomics reconstruction; positions are relative to the first gene's start codon

Regulated operons:
Operon niaX
  Site: AACTAGTGTCTTGACAGATGTA at -67 (score 6.3)
  niaX (SMU.332): Substrate-specific component NiaX of predicted niacin ECF transporter
Operon pnuC
  Site: aAtataTGTCTTgACACaTGTA at -74 (score 5)
  pnuC (SMU.946): Ribosyl nicotinamide transporter, PnuC-like

Regulon: NiaR regulon
Biological process: NAD biosynthesis
Effector: Niacin
Regulator family: NiaR
Regulator locus tag: SMU.331
Regulog: NiaR - Streptococcaceae
